RNF181 (ring finger protein 181)
Signalling relations curated in SPIKE. Organism: Homo sapiens.

Upstream: ATM regulates (effect not stated) RNF181 by phosphorylation [Matsuoka 2007, PMID 17525332]
Interacts with: UBE2D4 (Y2H) [PMID 19690564]; UBE2E3 (Y2H) [PMID 19690564]; UBE2D2 (Y2H) [PMID 19690564]; UBE2D1 (Y2H) [PMID 19690564]; UBE2E1 (Y2H) [PMID 19690564]; UBE2D3 (Y2H) [PMID 19690564]